An enzyme

Reaction:
  1H-pyrrole-2-carbonyl-[PltL peptidyl-carrier protein] + 2 FADH2 + 2 chloride + 2 O2 = 4,5-dichloro-1H-pyrrole-2-carbonyl-[PltL peptidyl-carrier protein] + 2 FAD + 4 H2O (overall reaction)
  (1a) 1H-pyrrole-2-carbonyl-[PltL peptidyl-carrier protein] + FADH2 + chloride + O2 = 5-chloro-1H-pyrrole-2-carbonyl-[PltL peptidyl-carrier protein] + FAD + 2 H2O
  (1b) 5-chloro-1H-pyrrole-2-carbonyl-[PltL peptidyl-carrier protein] + FADH2 + chloride + O2 = 4,5-dichloro-1H-pyrrole-2-carbonyl-[PltL peptidyl-carrier protein] + FAD + 2 H2O

Reactions in KEGG:
  Pyrrole-2-carbonyl-[pcp] + 2 FADH2 + 2 Cl- + 2 Oxygen <=> 4,5-Dichloro-1H-pyrrole-2-carbonyl-[peptidyl-carrier protein] + 2 FAD + 4 H2O (R12023)
  Pyrrole-2-carbonyl-[pcp] + FADH2 + Cl- + Oxygen <=> 5-Chloro-1H-pyrrole-2-carbonyl-[peptidyl-carrier protein] + FAD + 2 H2O (R12021)
  5-Chloro-1H-pyrrole-2-carbonyl-[peptidyl-carrier protein] + FADH2 + Cl- + Oxygen <=> 4,5-Dichloro-1H-pyrrole-2-carbonyl-[peptidyl-carrier protein] + FAD + 2 H2O (R12022)

Substrates:
  1H-pyrrole-2-carbonyl-[PltL peptidyl-carrier protein]; FADH2; chloride; O2; 5-chloro-1H-pyrrole-2-carbonyl-[PltL peptidyl-carrier protein]

Products:
  4,5-dichloro-1H-pyrrole-2-carbonyl-[PltL peptidyl-carrier protein]; FAD; H2O; 5-chloro-1H-pyrrole-2-carbonyl-[PltL peptidyl-carrier protein]

This enzyme is 1H-pyrrole-2-carbonyl-[peptidyl-carrier protein] chlorinase.
EC 1.14.19.56
Class: Oxidoreductases > Acting on paired donors, with incorporation or reduction of molecular oxygen > With oxidation of a pair of donors resulting in the reduction of O2 to two molecules of water
Systematic name: 1H-pyrrole-2-carbonyl-[peptidyl-carrier protein]:FADH2 oxidoreductase (chlorinating)
Also called: pltA (gene name)

Comment:
  The enzyme, characterized from the bacterium Pseudomonas protegens Pf-5, is a flavin-dependent chlorinase that participates in the biosynthesis of the antibacterial and antifungal compound pyoluteorin.

Orthologs:
  1H-pyrrole-2-carbonyl-[peptidyl-carrier protein] chlorinase (pltA, K22712)

History:
  EC 1.14.19.56 created 2018

References:
  Nowak-Thompson B et al. Characterization of the pyoluteorin biosynthetic gene cluster of Pseudomonas fluorescens Pf-5. J Bacteriol 181:2166-74 (1999) PMID:10094695
  Dorrestein PC et al. Dichlorination of a pyrrolyl-S-carrier protein by FADH2-dependent halogenase PltA during pyoluteorin biosynthesis. Proc Natl Acad Sci U S A 102:13843-8 (2005) PMID:16162666
  Pang AH et al. Crystal structure of halogenase PltA from the pyoluteorin biosynthetic pathway. J Struct Biol 192:349-357 (2015) PMID:26416533
